A drug

## Properties
Formula: C8H11NO3
Exact mass: 169.0739
Mol weight: 169.18

## Efficacy
Inducer (parkinsonism)

The drug described above: Oxidopamine (USAN/INN)
KEGG drug D05294

## Comment
Neurotoxin
Adrenergic (ophthalmic)

## Cross-references
CAS: 1199-18-4
PubChem: 47206997
LigandBox: D05294
NIKKAJI: J126K
